Organism: Homo sapiens
Source: CollecTRI2
Regulator class: DNA-binding transcription factor
Content: signed links from curated resources and from text mining of abstracts (ExTRI2); counts in brackets are statements of an increase or a decrease

Activated targets (100):
- CDK5 (cyclin dependent kinase 5): ExTRI2 (3 up, 0 down); PMID 22696682
- DLL1 (delta like canonical Notch ligand 1): ExTRI2, Pavlidis2021 (6 up, 0 down); PMID 25267614, 17141158, 19191219, 10952889, 19130216, 30227160, 9876181
- TPH2 (tryptophan hydroxylase 2): ExTRI2; PMID 19542360
- BCL2 (BCL2 apoptosis regulator): ExTRI2, Pavlidis2021 (4 up, 0 down); PMID 25267614, 35263037, 36918717
- PDGFRA (platelet derived growth factor receptor alpha): ExTRI2, GEREDB (2 up, 0 down); PMID 17442807
- RBPJ (recombination signal binding protein for immunoglobulin kappa J region): ExTRI2; PMID 28580186
- JAG2 (jagged canonical Notch ligand 2): Pavlidis2021; PMID 19191219
- DLK1 (delta like non-canonical Notch ligand 1): ExTRI2 (2 up, 0 down); PMID 17141158, 23139813
- TUBB3 (tubulin beta 3 class III): ExTRI2, GEREDB (2 up, 0 down); PMID 19399893, 15380479
- PRPH (peripherin): ExTRI2 (2 up, 0 down); PMID 37385615
- DDC (dopa decarboxylase): ExTRI2; PMID 21322090, 31691490, 31317490
- GADD45G (growth arrest and DNA damage inducible gamma): ExTRI2 (2 up, 0 down); PMID 20382226
- MYC (MYC proto-oncogene, bHLH transcription factor): ExTRI2; PMID 35263037, 36325065
- TLX3 (T cell leukemia homeobox 3): ExTRI2; PMID 16715081, 23639443
- NKX2-2 (NK2 homeobox 2): ExTRI2; PMID 12915306
- PHOX2A (paired like homeobox 2A): ExTRI2, GEREDB, Pavlidis2021 (7 up, 0 down); PMID 9435282, 9435281
- STMN1 (stathmin 1): ExTRI2; PMID 20062533
- GAD1 (glutamate decarboxylase 1): ExTRI2, Pavlidis2021 (2 up, 0 down); PMID 24682237, 24144723
- GAP43 (growth associated protein 43): ExTRI2; PMID 25751153
- BMP2 (bone morphogenetic protein 2): ExTRI2; PMID 8616889
- LILRB1 (leukocyte immunoglobulin like receptor B1): ExTRI2; PMID 35789143
- IGFBP5 (insulin like growth factor binding protein 5): ExTRI2; PMID 31324758
- PTPRC (protein tyrosine phosphatase receptor type C): ExTRI2; PMID 29895301
- CKM (creatine kinase, M-type): ExTRI2, GEREDB (2 up, 0 down); PMID 1314394
- AURKA (aurora kinase A): ExTRI2; PMID 35263037
- UNCX (UNC homeobox): ExTRI2; PMID 20692344
- DBH (dopamine beta-hydroxylase): ExTRI2, GEREDB; PMID 19542360, 9435281
- VSX2 (visual system homeobox 2): ExTRI2; PMID 11262232
- PCNA (proliferating cell nuclear antigen): ExTRI2; PMID 32534174
- NCAM1 (neural cell adhesion molecule 1): ExTRI2; PMID 22449227, 35367201
- FOXA2 (forkhead box A2): ExTRI2; PMID 34016693, 37380560
- MIR135A2 (microRNA 135a-2): ExTRI2; PMID 33601879
- MMP7 (matrix metallopeptidase 7): ExTRI2, Pavlidis2021 (2 up, 0 down); PMID 23300791
- PVALB (parvalbumin): ExTRI2; PMID 27137935
- NEUROG2 (neurogenin 2): ExTRI2; PMID 19200230, 16410412
- TTF1 (transcription termination factor 1): ExTRI2; PMID 29876935
- NKX2-1 (NK2 homeobox 1): ExTRI2; PMID 34016693
- GHRH (growth hormone releasing hormone): ExTRI2; PMID 16469766
- TH (tyrosine hydroxylase): ExTRI2, GEREDB (2 up, 2 down); PMID 16469766, 9624616, 31317490, 12361965
- HES1 (hes family bHLH transcription factor 1): ExTRI2, Pavlidis2021 (2 up, 0 down); PMID 19191219, 28580186, 22718343
- CALCA (calcitonin related polypeptide alpha): ExTRI2; PMID 17090547
- CPAP (centrosome assembly and centriole elongation protein): ExTRI2, Pavlidis2021; PMID 25753651
- GSX1 (GS homeobox 1): ExTRI2; PMID 16469766
- EPHB2 (EPH receptor B2): ExTRI2 (2 up, 0 down); PMID 28276447
- DLL3 (delta like canonical Notch ligand 3): ExTRI2, Pavlidis2021 (4 up, 0 down); PMID 19389376, 19191219, 27452466, 9876181
- WNT11 (Wnt family member 11): ExTRI2 (4 up, 0 down); PMID 31231131, 32801334
- OTX2 (orthodenticle homeobox 2): ExTRI2 (3 up, 0 down); PMID 34143204
- HES5 (hes family bHLH transcription factor 5): ExTRI2, GEREDB, Pavlidis2021 (4 up, 0 down); PMID 10804175, 19191219, 22714260
- BCL11B (BCL11 transcription factor B): ExTRI2; PMID 28584103
- CHGA (chromogranin A): ExTRI2, GEREDB, NTNU Curated (2 up, 0 down); PMID 17090547, 22449227, 26403073
- RELN (reelin): ExTRI2; PMID 21467208
- DLL4 (delta like canonical Notch ligand 4): ExTRI2, Pavlidis2021 (3 up, 0 down); PMID 24257627, 19191219
- SCGB1A1 (secretoglobin family 1A member 1): ExTRI2 (2 up, 0 down); PMID 25675280, 11195458
- AXIN2 (axin 2): Pavlidis2021; PMID 23707066
- POMC (proopiomelanocortin): ExTRI2; PMID 35521682, 29203230, 25245521
- ENO2 (enolase 2): ExTRI2; PMID 33424980
- SLC18A2 (solute carrier family 18 member A2): ExTRI2; PMID 31317490
- PROKR2 (prokineticin receptor 2): ExTRI2; PMID 19003791
- CDK5R1 (cyclin dependent kinase 5 regulatory subunit 1): ExTRI2 (2 up, 0 down); PMID 22696682
- HES6 (hes family bHLH transcription factor 6): ExTRI2, Pavlidis2021; PMID 19191219, 15060276, 37380560
- BTG2 (BTG anti-proliferation factor 2): Pavlidis2021; PMID 19191219
- PROK2 (prokineticin 2): ExTRI2, GEREDB (2 up, 0 down); PMID 17259180
- CEND1 (cell cycle exit and neuronal differentiation 1): ExTRI2; PMID 17971443
- GNRHR (gonadotropin releasing hormone receptor): ExTRI2, Pavlidis2021 (3 up, 0 down); PMID 18760324
- MGMT (O-6-methylguanine-DNA methyltransferase): ExTRI2, Pavlidis2021 (2 up, 0 down); PMID 23300791
- BUB1 (BUB1 mitotic checkpoint serine/threonine kinase): ExTRI2, NTNU Curated (2 up, 0 down); PMID 15060276
- TAS2R14 (taste 2 receptor member 14): ExTRI2; PMID 10862737
- PROX1 (prospero homeobox 1): ExTRI2 (2 up, 0 down); PMID 9876174
- MIR429 (microRNA 429): ExTRI2; PMID 35789143
- SHH (sonic hedgehog signaling molecule): ExTRI2; PMID 18781144
- ALB (albumin): ExTRI2; PMID 34438112
- CD47 (CD47 molecule): ExTRI2 (3 up, 0 down); PMID 36224405, 37783914
- BMP1 (bone morphogenetic protein 1): ExTRI2; PMID 38060444
- RET (ret proto-oncogene): ExTRI2, Pavlidis2021 (5 up, 1 down); PMID 16127999, 27452466, 28460442, 24037524, 11773601, 12361965
- MNX1 (motor neuron and pancreas homeobox 1): ExTRI2; PMID 21144831
- TBR1 (T-box brain transcription factor 1): ExTRI2 (2 up, 1 down); PMID 21467208, 28584103
- MIR375 (microRNA 375): ExTRI2 (8 up, 0 down); PMID 22172490, 35789143, 37681934, 29858089, 37503054, 32616906
- EFNA5 (ephrin A5): ExTRI2, Pavlidis2021; PMID 28614915
- INSM1 (INSM transcriptional repressor 1): ExTRI2, GEREDB, Pavlidis2021 (9 up, 0 down); PMID 19542360, 32801334, 29501727, 29344090, 34016693, 19246490, 35263037, 26453796 and 1 more
- NTN1 (netrin 1): ExTRI2; PMID 33719214
- TCIRG1 (T cell immune regulator 1, ATPase H+ transporting V0 subunit a3): ExTRI2; PMID 20124469
- CDKN2D (cyclin dependent kinase inhibitor 2D): ExTRI2; PMID 15060276
- GRIA1 (glutamate ionotropic receptor AMPA type subunit 1): ExTRI2; PMID 22302822
- MIR17HG (miR-17-92a-1 cluster host gene): ExTRI2; PMID 37801008
- SCRT1 (scratch family transcriptional repressor 1): ExTRI2, GEREDB (2 up, 0 down); PMID 11687288
- MIR124-3 (microRNA 124-3): ExTRI2; PMID 37801008
- MYB (MYB proto-oncogene, transcription factor): ExTRI2; PMID 15060276
- RBFOX3 (RNA binding fox-1 homolog 3): ExTRI2; PMID 33631250
- SIX3 (SIX homeobox 3): ExTRI2 (2 up, 0 down); PMID 28093895
- SYP (synaptophysin): ExTRI2 (2 up, 0 down); PMID 26403073, 22449227
- RND3 (Rho family GTPase 3): ExTRI2, Pavlidis2021 (2 up, 0 down); PMID 21435554, 23535656
- SF1 (splicing factor 1): ExTRI2; PMID 16469766
- DLX2 (distal-less homeobox 2): ExTRI2 (2 up, 0 down); PMID 28276447, 30861584
- TGFB1 (transforming growth factor beta 1): NTNU Curated; PMID 22488473
- SOX2 (SRY-box transcription factor 2): ExTRI2; PMID 27452466, 32801334
- NTN5 (netrin 5): ExTRI2 (2 up, 0 down); PMID 25941474, 33324143
- NEUROD1 (neuronal differentiation 1): ExTRI2 (2 up, 0 down); PMID 12584723, 15484817
- CHRNA4 (cholinergic receptor nicotinic alpha 4 subunit): ExTRI2; PMID 37940411, 20124469
- GNRH1 (gonadotropin releasing hormone 1): ExTRI2 (2 up, 0 down); PMID 31767679
- SLC6A3 (solute carrier family 6 member 3): ExTRI2; PMID 31317490

Repressed targets (47):
- ETV5 (ETS variant transcription factor 5): ExTRI2; PMID 37398419
- NEUROG1 (neurogenin 1): ExTRI2, GEREDB (1 up, 1 down); PMID 15930101, 10804175
- ZFP36L1 (ZFP36 like 1 zinc finger CCCH-type): ExTRI2 (1 up, 1 down); PMID 37801008
- SOX9 (SRY-box transcription factor 9): ExTRI2 (0 up, 2 down); PMID 34016693, 36061596
- P2RY12 (purinergic receptor P2Y12): ExTRI2; PMID 29895301
- DKK1 (dickkopf Wnt signaling pathway inhibitor 1): ExTRI2, TRRUST, SIGNOR, Pavlidis2021 (0 up, 11 down); PMID 19744316, 23707066, 18339843
- IGF2 (insulin like growth factor 2): ExTRI2, TRRUST (1 up, 5 down); PMID 20842449, 34438112
- FGF2 (fibroblast growth factor 2): ExTRI2; PMID 35164915
- HMOX1 (heme oxygenase 1): NTNU Curated (0 up, 4 down); PMID 11171979, 12073088, 16705163, 21840992
- NPY (neuropeptide Y): ExTRI2, GEREDB (1 up, 2 down); PMID 16469766, 29203230, 25245521
- NEUROG3 (neurogenin 3): ExTRI2; PMID 32253239
- CDH1 (cadherin 1): ExTRI2 (0 up, 2 down); PMID 18339843, 31231131
- DUSP6 (dual specificity phosphatase 6): ExTRI2; PMID 37398419
- SPRED1 (sprouty related EVH1 domain containing 1): ExTRI2; PMID 37398419
- SPTAN1 (spectrin alpha, non-erythrocytic 1): ExTRI2; PMID 36147490
- SOX10 (SRY-box transcription factor 10): ExTRI2 (1 up, 1 down); PMID 18832397, 24982138
- IKZF2 (IKAROS family zinc finger 2): ExTRI2; PMID 22142223
- PDGFC (platelet derived growth factor C): ExTRI2; PMID 32616906
- PDE3A (phosphodiesterase 3A): ExTRI2; PMID 19399893
- GSK3B (glycogen synthase kinase 3 beta): ExTRI2; PMID 20018178
- PCSK6 (proprotein convertase subtilisin/kexin type 6): ExTRI2, HTRI, TRRUST, GOA, GEREDB, Pavlidis2021, DoRothEA_A (0 up, 7 down); PMID 11736660
- SLC6A13 (solute carrier family 6 member 13): ExTRI2 (1 up, 1 down); PMID 36755802
- CXCL3 (C-X-C motif chemokine ligand 3): ExTRI2; PMID 32534174
- RTN4R (reticulon 4 receptor): ExTRI2; PMID 16497507
- SATB2 (SATB homeobox 2): ExTRI2; PMID 28584103
- PNMT (phenylethanolamine N-methyltransferase): ExTRI2 (0 up, 2 down); PMID 37385615
- CIITA (class II major histocompatibility complex transactivator): ExTRI2 (0 up, 2 down); PMID 12107114
- OLIG2 (oligodendrocyte transcription factor 2): ExTRI2 (1 up, 1 down); PMID 17488716, 19200230
- INS (insulin): ExTRI2; PMID 37769990
- EGFR (epidermal growth factor receptor): ExTRI2; PMID 36147490
- RUNX1 (RUNX family transcription factor 1): ExTRI2; PMID 34016693
- DLX5 (distal-less homeobox 5): ExTRI2, Pavlidis2021 (2 up, 1 down); PMID 24682237
- SLC32A1 (solute carrier family 32 member 1): ExTRI2; PMID 30742002
- CCND2 (cyclin D2): ExTRI2, NTNU Curated; PMID 19208763
- SPRY4 (sprouty RTK signaling antagonist 4): ExTRI2; PMID 37398419
- ITGB1 (integrin subunit beta 1): ExTRI2; PMID 18339843
- MYCN (MYCN proto-oncogene, bHLH transcription factor): ExTRI2; PMID 23671190, 19208763
- CXCL16 (C-X-C motif chemokine ligand 16): ExTRI2; PMID 32534174
- NES (nestin): ExTRI2, NTNU Curated (0 up, 2 down); PMID 9876174
- YWHAZ (tyrosine 3-monooxygenase/tryptophan 5-monooxygenase activation protein zeta): ExTRI2; PMID 29858089
- HEY2 (hes related family bHLH transcription factor with YRPW motif 2): ExTRI2; PMID 11160397
- TPH1 (tryptophan hydroxylase 1): ExTRI2, TRRUST (0 up, 3 down); PMID 19744316
- MYT1 (myelin transcription factor 1): ExTRI2 (1 up, 1 down); PMID 27705795
- CXCL10 (C-X-C motif chemokine ligand 10): ExTRI2; PMID 32534174
- CCL20 (C-C motif chemokine ligand 20): ExTRI2; PMID 32534174
- POU5F1 (POU class 5 homeobox 1): ExTRI2; PMID 25189318
- YAP1 (Yes1 associated transcriptional regulator): ExTRI2 (0 up, 2 down); PMID 22037235, 37801008

Targets with no sign in the literature, given a positive sign by the database's default rules (27):
- LIN28A (lin-28 RNA binding posttranscriptional regulator A): GEREDB; PMID 20935637
- ALDH1A1 (aldehyde dehydrogenase 1 family member A1): ExTRI2; PMID 19176379
- SCNN1A (sodium channel epithelial 1 subunit alpha): ExTRI2; PMID 29413762
- SP9 (Sp9 transcription factor): ExTRI2; PMID 27452460
- MYCL (MYCL proto-oncogene, bHLH transcription factor): ExTRI2; PMID 27452466
- CSPG4 (chondroitin sulfate proteoglycan 4): ExTRI2; PMID 29683222
- MYT1L (myelin transcription factor 1 like): ExTRI2; PMID 33577795
- CEACAM5 (CEA cell adhesion molecule 5): ExTRI2; PMID 33199493
- IKZF1 (IKAROS family zinc finger 1): ExTRI2; PMID 28584103
- C3orf70 (chromosome 3 open reading frame 70): ExTRI2; PMID 31623237
- PROM1 (prominin 1): ExTRI2; PMID 19176379
- PNP (purine nucleoside phosphorylase): NTNU Curated; PMID 15390277
- SOX8 (SRY-box transcription factor 8): ExTRI2; PMID 28954238
- KLF10 (KLF transcription factor 10): ExTRI2; PMID 33577795
- MIR1226 (microRNA 1226): ExTRI2; PMID 35164915
- PTF1A (pancreas associated transcription factor 1a): ExTRI2, GEREDB; PMID 16715081
- ATOH7 (atonal bHLH transcription factor 7): ExTRI2; PMID 23481413
- CHRNA3 (cholinergic receptor nicotinic alpha 3 subunit): TRRUST; PMID 20124469
- CHRNA5 (cholinergic receptor nicotinic alpha 5 subunit): TRRUST; PMID 20124469
- ADCY9 (adenylate cyclase 9): ExTRI2; PMID 15060276
- NFIB (nuclear factor I B): ExTRI2; PMID 27452466
- DLX3 (distal-less homeobox 3): ExTRI2; PMID 28954238
- CHRNB4 (cholinergic receptor nicotinic beta 4 subunit): TRRUST; PMID 20124469
- PDYN (prodynorphin): ExTRI2; PMID 23616538
- AQP5 (aquaporin 5): ExTRI2; PMID 35538066
- NDRG4 (NDRG family member 4): ExTRI2; PMID 15060276
- FOXG1 (forkhead box G1): ExTRI2; PMID 28584103

Regulator: ASCL1 (achaete-scute family bHLH transcription factor 1)
